Sel1l (MGI:MGI:1329016)
Organism: Mus musculus
Type: Gene Ontology causal activity model

Annotated activities:
- Sel1l acts causally upstream of or within response to endoplasmic reticulum stress [mutant phenotype: PMID 20197277]